Enzyme: L-ribulose-5-phosphate 4-epimerase
EC 5.1.3.4
Class: Isomerases > Racemases and epimerases > Acting on carbohydrates and derivatives
Systematic name: L-ribulose-5-phosphate 4-epimerase
Also called: phosphoribulose isomerase; ribulose phosphate 4-epimerase; L-ribulose-phosphate 4-epimerase; L-ribulose 5-phosphate 4-epimerase; AraD; L-Ru5P

## Reaction
  L-ribulose 5-phosphate = D-xylulose 5-phosphate

## Reactions in KEGG
  L-Ribulose 5-phosphate <=> D-Xylulose 5-phosphate (R05850)

## Substrates
  L-ribulose 5-phosphate

## Products
  D-xylulose 5-phosphate

## Pathways
  Pentose and glucuronate interconversions (map00040)
  Ascorbate and aldarate metabolism (map00053)
  Metabolic pathways (map01100)
  Microbial metabolism in diverse environments (map01120)

## Comment
  Requires a divalent cation for activity.

## Orthologs
  L-ribulose-5-phosphate 4-epimerase (araD, K01786)
  L-ribulose-5-phosphate 4-epimerase (araD, ulaF, K03077): E. coli araD, sgbE, ulaF

## History
  EC 5.1.3.4 created 1965, modified 2005

## References
  BURMA DP and HORECKER BL. Not Available J Biol Chem 231:1053-64 (1958) PMID:13539036
  Deupree JD. Wood WA: L-ribulose 5-phosphate 4-epimerase of Aerobacter aerogenes. Evidence for nicotinamide adenine dinucleotide-independent 4-epimerization by the crystalline enzyme. J Biol Chem 245:3988-95 (1970) PMID:4395381
  Lee N et al. Crystalline L-ribulose 5-phosphate 4-epimerase from Escherichia coli. J Biol Chem 243:4700-5 (1968) PMID:4879898
  WOLIN MJ et al. Degradation of L-arabinose by Aerobacter aerogenes. III. Identification and properties of L-ribulose-5-phosphate 4-epimerase. J Biol Chem 232:559-75 (1958) PMID:13549442
  Andersson A et al. Purification and preliminary X-ray crystallographic studies of recombinant L-ribulose-5-phosphate 4-epimerase from Escherichia coli. Protein Sci 4:1648-50 (1995) PMID:8520491
  Lee LV et al. Role of metal ions in the reaction catalyzed by L-ribulose-5-phosphate 4-epimerase. Biochemistry 39:4821-30 (2000) PMID:10769139
  Samuel J et al. Catalysis and binding in L-ribulose-5-phosphate 4-epimerase: a comparison with L-fuculose-1-phosphate aldolase. Biochemistry 40:14772-80 (2001) PMID:11732896
